Bordbar2011_TissueSpecific-Hepatocyte_MetabolicNetwork (BioModels MODEL1111070001): Folate Metabolism
Organism: Homo sapiens
6 reactions and 7 genes.

- 5-Formiminotetrahydrofolate + L-Glutamate ⇌ N-Formimidoyl-L-glutamate + 5,6,7,8-Tetrahydrofolate in the cytoplasm. glutamate formimidoyltransferase, encoded by NM_006657.2 or NM_206965.1.
- 5,10-Methylenetetrahydrofolate + Nicotinamide adenine dinucleotide ⇌ 5,10-Methenyltetrahydrofolate + Nicotinamide adenine dinucleotide - reduced in the mitochondrion. methylenetetrahydrofolate dehydrogenase (NAD), mitochondrial (EC 1.5.1.15), encoded by NM_006636.3.
- H2O + 5,10-Methenyltetrahydrofolate ⇌ 10-Formyltetrahydrofolate + H+ in the mitochondrion. methenyltetrahydrofolate cyclohydrolase, mitochondrial (EC 1.5.1.15, 3.5.4.9), encoded by NM_006636.3 or NM_005956.2 or NM_015440.3.
- 5,10-Methylenetetrahydrofolate + Nicotinamide adenine dinucleotide phosphate ⇌ 5,10-Methenyltetrahydrofolate + Nicotinamide adenine dinucleotide phosphate - reduced in the mitochondrion. methylenetetrahydrofolate dehydrogenase (NADP), mitochondrial (EC 1.5.1.5), encoded by NM_005956.2 or NM_015440.3.
- 2-Amino-4-hydroxy-6-(erythro-1,2,3-trihydroxypropyl)dihydropteridine triphosphate → 6-Pyruvoyl-5,6,7,8-tetrahydropterin + Inorganic triphosphate in the cytoplasm. 6-pyruvoyltetrahydropterin synthase (EC 4.2.3.12), encoded by NM_000317.1.
- 6-Pyruvoyl-5,6,7,8-tetrahydropterin + 2 H+ + 2 Nicotinamide adenine dinucleotide phosphate - reduced ⇌ 2 Nicotinamide adenine dinucleotide phosphate + Tetrahydrobiopterin in the cytoplasm. sepiapterin reductase, reversible, encoded by NM_003124.3.